Fatty Liver/Adipose Tissue Dual‐Targeting Nanoparticles with Heme Oxygenase‐1 Inducer for Amelioration of Obesity, Obesity‐Induced Type 2 Diabetes, and Steatohepatitis
Fatty Liver/Adipose Tissue Dual‐Targeting Nanoparticles with Heme Oxygenase‐1 Inducer for Amelioration of Obesity, Obesity‐Induced Type 2 Diabetes, and Steatohepatitis. Juhyeong Hong, et al. Adv Sci (Weinh). 2022 Nov;9(33):2203286. PMC9685446, F9

Summarizing schematic illustration of fatty liver/adipose tissue dual‐targeting PBP‐NPs containing HO‐1 inducers for the treatment of obesity, obesity‐induced type 2 diabetes, and nonalcoholic steatohepatitis. a) PBP‐NPs target adipocytes and induce brown adipogenesis via the SIRT1 pathway. Activated brown adipocytes accelerate mitochondrial biogenesis and turned fatty acids into energy. b) PBP‐NPs also switch inflammatory cytokines secreting M1 macrophages into anti‐inflammatory M2 via AMPK signaling. c) PBP‐NPs target the fatty liver to inhibit fatty acids storage by FASN and SREBP1c downregulation and ameliorate hepatic steatosis. d) HO‐1 expression also switches M1 Kupffer cells into M2 Kupffer cells to stop secreting inflammatory cytokines and activating hepatic stellate cells. e) Circulatory lipids and cytokines from obese adipose tissue are significantly reduced by PBP‐NPs and synergistically reduce hepatic steatosis, inflammation, and fibrosis. The figure was created with BioRender.com.

Candidate Homo sapiens genes, from OCR of the figure and alias matching: SIRT1, FASN, TG
